Automatic matches of the figure's words to Homo sapiens gene names (unchecked): TRPM3, PLN, PLB1, CALM1, CALM2, CALM3, KRIT1, CAMKMT, PRRT2, PRKCA, PRKCB, PRKCD, PRKCE, PRKCG, PRKCH, PRKCI, PRKCQ, PRKCZ, PRKD3, ZHX2, ARAF, BRAF, RAF1, MAP2K7, MAP2K1, MAP2K2, MAPK3, ADCY1, ADCY2, ADCY3, ADCY4, ADCY5, ADCY6, ADCY7, ADCY8, ADCY9, ADCY10

Caption: Signaling pathway linking TRPM3 channel stimulation with gene transcription. Stimulation of TRPM3 channels with pregnenolone sulfate (PregS) induces a direct influx of Ca2+ ions through the channel into the cells. Alternatively, activated TRPM3 channels can trigger an influx of Na+ into the cells, which leads to a depolarization of the plasma membrane and the subsequent activation of voltage-gated Ca2+ channels. The result of both scenarios is an increase in the cytosolic Ca2+ concentration. This increase in cytoplasmic [Ca2+] leads to the activation of protein kinase ERK1/2 via the activation of the protein kinases PKC, Raf, and MEK. ERK1/2 translocates into the nucleus and induces the transcription of stimulus-responsive transcription factors. The transcription factors CREB and Elk-1 are activated via phosphorylation, while the activity of c-Jun and c-Fos activity is increased by both increased transcription and phosphorylation. Activated stimulus-responsive transcription factors regulate the transcription of delayed response genes. Transcription of genes encoding stimulus-responsive transcription factors and delayed response genes is controlled by epigenetic regulators. PH, pore helix; PLa, PLb, poor loop
Paper: Stimulus–Transcription Coupling of TRPM3 Channels: A Signaling Pathway from the Plasma Membrane to the Nucleus. Gerald Thiel, et al. Biomolecules. 2025 Apr;15(4). PMC12025076, F6
Pathway figure: Signaling pathway linking TRPM3 channel stimulation with gene transcription
